TnrA regulon
Bacillus halodurans C-125, RegPrecise 3

Biological process: Nitrogen assimilation
Effector: NrgB, ammonium uptake protein; NrgA, ammonium uptake protein; Feedback-inhibited GlnA, glutamine synthetase
Regulator family: MerR
Regulator locus tag: BH1494
Regulog: TnrA - Bacillales
Regulator type: Transcription factor
Regulation mode: repressor (activator)
Size: 50 genes in 21 operons
Method: comparative genomics reconstruction; positions are relative to the first gene's start codon

Regulated operons:
- alsT. Site: TGTCATTTAATGCATCA at -191 (score 3.9). Genes: alsT (BH1772): Sodium/alanine symporter family protein.
- pucH-arcD. Sites: TGTCATAAAGCCTAACA at -260 (score 4.5); TATCAGAAAATATAAAA at -71 (score 4.2). Genes: pucH (BH2309): Allantoinase (EC 3.5.2.5); arcD (BH2308): Arginine/ornithine antiporter ArcD.
- glnA. Site: TGTCAGATTATCTTACA at -158 (score 5.6). Genes: glnA (BH2360): Glutamine synthetase type I (EC 6.3.1.2).
- gltT. Sites: TGTTAGCCTATTTGACA at -217 (score 4.2); TGTCATAATATCTAACA at -127 (score 5.5). Genes: gltT (BH3820): H(+)/sodium-glutamate symporter.
- ilvB. Site: TGCTAGAAATTCTGGCA at -93 (score 4.1). Genes: ilvB (BH3061): Acetolactate synthase large subunit (EC 2.2.1.6).
- nagA-nagB. Site: TGTTAGTAGATATAACA at -178 (score 4.6). Genes: nagA (BH0421): N-acetylglucosamine-6-phosphate deacetylase (EC 3.5.1.25); nagB (BH0420): Glucosamine-6-phosphate deaminase (EC 3.5.99.6).
- nagP. Site: TGTTATATCTACTAACA at -145 (score 4.6). Genes: nagP (BH0422): PTS system, N-acetylglucosamine-specific IIB component (EC 2.7.1.69) / PTS system, N-acetylglucosamine-specific IIC component (EC 2.7.1.69).
- BH0612-nasD-nasE-nasC. Site: TGTAAGATATCCTCCCA at -80 (score 4.6). Genes: BH0612: Nitrate/nitrite transporter; nasD (BH0613): Nitrite reductase [NAD(P)H] large subunit (EC 1.7.1.4); nasE (BH0614): Nitrite reductase [NAD(P)H] small subunit (EC 1.7.1.4); nasC (BH0615): Assimilatory nitrate reductase large subunit (EC:1.7.99.4).
- nrgA-BH3833-dpo3. Sites: TGTCAGATATAGGCACA at -138 (score 4); TGTCTGATTATCTGACA at -113 (score 4.9); TATTAGAAAAACTTACA at -41 (score 4.3). Genes: nrgA (BH3834): Ammonium transporter; BH3833: Predicted nucleotidyltransferase DUF294 family; dpo3 (BH3832): DNA polymerase III, epsilon subunit.
- BH3641-oppD-oppF-appB-oppC-oppA. Site: TGTGAGATAATTTAGCA at -180 (score 4.3). Genes: BH3641: Transcriptional regulator, Lrp/AsnC family; oppD (BH3640): Oligopeptide ABC transporter ATP-binding protein; oppF (BH3639): Oligopeptide ABC transporter ATP-binding protein; appB (BH3638): Oligopeptide ABC transporter (permease); oppC (BH3637): Oligopeptide ABC transporter permease; oppA (BH3636): Oligopeptide ABC transporter substrate-binding protein.
- BH0758-pucL-pucM-BH0761-pucG. Sites: TGTTAGGATTTTTAACA at -301 (score 4.8); TGTTAAAAAACTTCACA at -196 (score 4.2). Genes: BH0758: Uricase (EC 1.7.3.3); pucL (BH0759): 2-oxo-4-hydroxy-4-carboxy-5-ureidoimidazoline decarboxylase (EC 4.1.1.n1) / Uricase (EC 1.7.3.3); pucM (BH0760): 5-hydroxyisourate hydrolase; BH0761: N-carbamoyl-L-amino acid hydrolase (EC 3.5.1.87); pucG (BH0762): Serine--pyruvate aminotransferase (EC 2.6.1.51) / L-alanine:glyoxylate aminotransferase (EC 2.6.1.44).
- BH0746. Site: TGATAAGTTACCTTACA at -245 (score 4). Genes: BH0746: N-ethylammeline chlorohydrolase.
- pucR. Sites: TGTGAAGTTTTTTAACA at -191 (score 4.2); TGTTAAAAATCCTAACA at -86 (score 4.8); TGTTAGATCTTCCAACA at 31 (score 4.5). Genes: pucR (BH0757): Transcriptional regulator of the purine degradation operon, PucR family.
- yqzL-recO. Site: TGCAAGAAAATGTCACA at -216 (score 4.4). Genes: yqzL (BH1368): Hypothetical protein; recO (BH1369): DNA recombination and repair protein RecO.
- tnrA. Site: TGTAAGAAAATCTAACA at -110 (score 5.5). Genes: tnrA (BH1494): Transcriptional regulator of nitrogen assimilation, MerR family.
- urtA-urtB-urtC-utrD-urtE. Sites: TGTTATCTTTGATGACA at -192 (score 4.5); TGTTAGAAAAGATTACA at -157 (score 5); TGTAACGATTTCTAACG at -88 (score 4.4). Genes: urtA (BH0251): Urea ABC transporter, urea binding protein; urtB (BH0250): Urea ABC transporter, permease protein UrtB; urtC (BH0249): Urea ABC transporter, permease protein UrtC; utrD (BH0248): Urea ABC transporter, ATPase protein UrtD; urtE (BH0247): Urea ABC transporter, ATPase protein UrtE.
- ureA-ureB-ureC-ureE-ureF-ureG-ureD. Sites: CGTTAGAAATCGTTACA at -165 (score 4.4); TGTAATCTTTTCTAACA at -96 (score 5); TGTCATCAAAGATAACA at -61 (score 4.5). Genes: ureA (BH0252): Urease gamma subunit (EC 3.5.1.5); ureB (BH0253): Urease beta subunit (EC 3.5.1.5); ureC (BH0254): Urease alpha subunit (EC 3.5.1.5); ureE (BH0255): Urease accessory protein UreE; ureF (BH0256): Urease accessory protein UreF; ureG (BH0257): Urease accessory protein UreG; ureD (BH0258): Urease accessory protein UreD.
- ysnE. Site: CGTCATAAAATCTAACA at -87 (score 5.1). Genes: ysnE (BH1073): GNAT family acetyltransferase.
- yuiA-yuiB-yuiC. Site: TGTGAGAATACCTCGCA at -86 (score 4.1). Genes: yuiA (BH3406): Uncharacterized conserved protein contain two CXXC motifs; yuiB (BH3405): Hypothetical protein; yuiC (BH3404): Hypothetical protein.
- yumC. Sites: TGGCAAAAAAAGTGACA at -277 (score 4.3); TGACAGATTTATTTACA at -125 (score 4.3). Genes: yumC (BH3408): Thioredoxin reductase (EC 1.8.1.9).
- glnA2. Sites: TGTCAGATAATCTAACA at -103 (score 5.7); TGTCACATTACATTACA at -33 (score 4.9). Genes: glnA2 (BH3867): Glutamine synthetase type I (EC 6.3.1.2).
